Gnb2 (MGI:MGI:95784)
GO-CAM causal activity model. Organism: Mus musculus.

Annotated activities:
- Gnb2 acts causally upstream of or within G protein-coupled receptor signaling pathway [author statement supported by traceable reference: PMID 1543505]
- Gnb2 has protein binding; input Pcbp1 [physical interaction: PMID 11591653]
- Gnb2 has protein-containing complex binding [sequence orthology: PMID 23209302]
Other statements:
- Gnb2 (part of heterotrimeric G-protein complex) [sequence orthology: PMID 1543505]